LMNB1: innate immunity interactions
Curated in InnateDB. Organism: Homo sapiens.

- ADRB2 physically associates with LMNB1 (physical association). coimmunoprecipitation, epithelial cell, embryonic kidney cell line, PMID 23798571
- EEB physically associates with LMNB1 (physical association). anti bait coimmunoprecipitation, epithelial cell, prostate gland, PMID 24457600